iEcSMS35_1347: Cell Envelope Biosynthesis
Organism: Escherichia coli SMS-3-5
133 reactions and 50 genes.

1. 3-oxoacyl-[acyl-carrier-protein] reductase (n-C4:0), EC 1.1.1.100
   Acetoacetyl-ACP + H+ + NADPH <-> (3R)-3-Hydroxyacyl-[acyl-carrier protein] + NADP+  (cytosol)
   Genes: fabG [EcSMS35_2034]

2. 3-hydroxyacyl-[acyl-carrier-protein] dehydratase (n-C4:0), EC 4.2.1.58
   (3R)-3-Hydroxyacyl-[acyl-carrier protein] -> But-2-enoyl-[acyl-carrier protein] + H2O  (cytosol)
   Genes: fabA [EcSMS35_2166] or fabZ [EcSMS35_0191]

3. Enoyl-[acyl-carrier-protein] reductase (NADH) (n-C4:0), EC 2.3.1.-
   But-2-enoyl-[acyl-carrier protein] + H+ + NADH -> Butyryl-ACP (n-C4:0ACP) + NAD+  (cytosol)
   Genes: fabI [EcSMS35_1839]

4. 3-oxoacyl-[acyl-carrier-protein] synthase (n-C6:0), EC 2.3.1.86
   Butyryl-ACP (n-C4:0ACP) + H+ + Malonyl-[acyl-carrier protein] -> 3-Oxohexanoyl-[acyl-carrier protein] + Acyl carrier protein + CO2  (cytosol)
   Genes: fabF [EcSMS35_2032] or fabB [EcSMS35_2480]

5. 3-oxoacyl-[acyl-carrier-protein] reductase (n-C6:0), EC 2.3.1.86, 2.3.1.-, 2.3.1.85, 1.1.1.100
   3-Oxohexanoyl-[acyl-carrier protein] + H+ + NADPH <-> (R)-3-Hydroxyhexanoyl-[acyl-carrier protein] + NADP+  (cytosol)
   Genes: fabG [EcSMS35_2034]

6. 3-hydroxyacyl-[acyl-carrier-protein] dehydratase (n-C6:0), EC 2.3.1.85, 4.2.1.58, 2.3.1.86, 4.2.1.59, 2.3.1.-
   (R)-3-Hydroxyhexanoyl-[acyl-carrier protein] -> H2O + Trans-Hex-2-enoyl-[acyl-carrier protein]  (cytosol)
   Genes: fabA [EcSMS35_2166] or fabZ [EcSMS35_0191]

7. Enoyl-[acyl-carrier-protein] reductase (NADH) (n-C6:0), EC 2.3.1.-
   H+ + NADH + Trans-Hex-2-enoyl-[acyl-carrier protein] -> Hexanoyl-ACP (n-C6:0ACP) + NAD+  (cytosol)
   Genes: fabI [EcSMS35_1839]

8. 3-oxoacyl-[acyl-carrier-protein] synthase (n-C8:0), EC 2.3.1.86
   H+ + Hexanoyl-ACP (n-C6:0ACP) + Malonyl-[acyl-carrier protein] -> 3-Oxooctanoyl-[acyl-carrier protein] + Acyl carrier protein + CO2  (cytosol)
   Genes: fabB [EcSMS35_2480] or fabF [EcSMS35_2032]

9. 3-oxoacyl-[acyl-carrier-protein] reductase (n-C8:0), EC 2.3.1.86, 2.3.1.-, 2.3.1.85, 1.1.1.100
   3-Oxooctanoyl-[acyl-carrier protein] + H+ + NADPH <-> (R)-3-Hydroxyoctanoyl-[acyl-carrier protein] + NADP+  (cytosol)
   Genes: fabG [EcSMS35_2034]

10. 3-hydroxyacyl-[acyl-carrier-protein] dehydratase (n-C8:0), EC 2.3.1.85, 4.2.1.58, 2.3.1.86, 4.2.1.61, 4.2.1.59, 2.3.1.-
   (R)-3-Hydroxyoctanoyl-[acyl-carrier protein] -> H2O + Trans-Oct-2-enoyl-[acyl-carrier protein]  (cytosol)
   Genes: fabA [EcSMS35_2166] or fabZ [EcSMS35_0191]

11. Enoyl-[acyl-carrier-protein] reductase (NADH) (n-C8:0), EC 2.3.1.-
   H+ + NADH + Trans-Oct-2-enoyl-[acyl-carrier protein] -> NAD+ + Octanoyl-ACP (n-C8:0ACP)  (cytosol)
   Genes: fabI [EcSMS35_1839]

12. 3-oxoacyl-[acyl-carrier-protein] synthase (n-C10:0), EC 2.3.1.86
   H+ + Malonyl-[acyl-carrier protein] + Octanoyl-ACP (n-C8:0ACP) -> 3-Oxodecanoyl-[acyl-carrier protein] + Acyl carrier protein + CO2  (cytosol)
   Genes: fabB [EcSMS35_2480] or fabF [EcSMS35_2032]

13. 3-oxoacyl-[acyl-carrier-protein] reductase (n-C10:0), EC 2.3.1.86, 2.3.1.-, 2.3.1.85, 1.1.1.100
   3-Oxodecanoyl-[acyl-carrier protein] + H+ + NADPH <-> (R)-3-Hydroxydecanoyl-[acyl-carrier protein] + NADP+  (cytosol)
   Genes: fabG [EcSMS35_2034]

14. 3-hydroxyacyl-[acyl-carrier-protein] dehydratase (n-C10:0), EC 2.3.1.85, 4.2.1.58, 4.2.1.60, 2.3.1.86, 4.2.1.61, 4.2.1.59, 2.3.1.-
   (R)-3-Hydroxydecanoyl-[acyl-carrier protein] -> H2O + Trans-Dec-2-enoyl-[acyl-carrier protein]  (cytosol)
   Genes: fabA [EcSMS35_2166] or fabZ [EcSMS35_0191]

15. Enoyl-[acyl-carrier-protein] reductase (NADH) (n-C10:0), EC 2.3.1.-
   H+ + NADH + Trans-Dec-2-enoyl-[acyl-carrier protein] -> Decanoyl-ACP (n-C10:0ACP) + NAD+  (cytosol)
   Genes: fabI [EcSMS35_1839]

16. 3-oxoacyl-[acyl-carrier-protein] synthase (n-C12:0), EC 2.3.1.86
   Decanoyl-ACP (n-C10:0ACP) + H+ + Malonyl-[acyl-carrier protein] -> 3-Oxododecanoyl-[acyl-carrier protein] + Acyl carrier protein + CO2  (cytosol)
   Genes: fabF [EcSMS35_2032] or fabB [EcSMS35_2480]

17. 3-oxoacyl-[acyl-carrier-protein] reductase (n-C12:0), EC 2.3.1.86, 2.3.1.-, 2.3.1.85, 1.1.1.100
   3-Oxododecanoyl-[acyl-carrier protein] + H+ + NADPH <-> (R)-3-Hydroxydodecanoyl-[acyl-carrier protein] + NADP+  (cytosol)
   Genes: fabG [EcSMS35_2034]

18. 3-hydroxyacyl-[acyl-carrier-protein] dehydratase (n-C12:0), EC 2.3.1.85, 4.2.1.58, 4.2.1.60, 2.3.1.86, 4.2.1.61, 4.2.1.59, 2.3.1.-
   (R)-3-Hydroxydodecanoyl-[acyl-carrier protein] -> H2O + Trans-Dodec-2-enoyl-[acyl-carrier protein]  (cytosol)
   Genes: fabZ [EcSMS35_0191] or fabA [EcSMS35_2166]

19. Enoyl-[acyl-carrier-protein] reductase (NADH) (n-C12:0), EC 2.3.1.-
   H+ + NADH + Trans-Dodec-2-enoyl-[acyl-carrier protein] -> Dodecanoyl-ACP (n-C12:0ACP) + NAD+  (cytosol)
   Genes: fabI [EcSMS35_1839]

20. 3-oxoacyl-[acyl-carrier-protein] synthase (n-C14:0), EC 2.3.1.86
   Dodecanoyl-ACP (n-C12:0ACP) + H+ + Malonyl-[acyl-carrier protein] -> 3-Oxotetradecanoyl-[acyl-carrier protein] + Acyl carrier protein + CO2  (cytosol)
   Genes: fabB [EcSMS35_2480] or fabF [EcSMS35_2032]

21. 3-oxoacyl-[acyl-carrier-protein] reductase (n-C14:0), EC 2.3.1.86, 2.3.1.-, 2.3.1.85, 1.1.1.100
   3-Oxotetradecanoyl-[acyl-carrier protein] + H+ + NADPH <-> (R)-3-Hydroxytetradecanoyl-[acyl-carrier protein] + NADP+  (cytosol)
   Genes: fabG [EcSMS35_2034]

22. 3-hydroxyacyl-[acyl-carrier-protein] dehydratase (n-C14:0), EC 2.3.1.85, 2.3.1.86, 4.2.1.61, 4.2.1.59, 2.3.1.-
   (R)-3-Hydroxytetradecanoyl-[acyl-carrier protein] -> H2O + Trans-Tetradec-2-enoyl-[acyl-carrier protein]  (cytosol)
   Genes: fabA [EcSMS35_2166] or fabZ [EcSMS35_0191]

23. Enoyl-[acyl-carrier-protein] reductase (NADH) (n-C14:0), EC 2.3.1.-
   H+ + NADH + Trans-Tetradec-2-enoyl-[acyl-carrier protein] -> Myristoyl-ACP (n-C14:0ACP) + NAD+  (cytosol)
   Genes: fabI [EcSMS35_1839]

24. 3-oxoacyl-[acyl-carrier-protein] synthase (n-C16:0), EC 2.3.1.86
   H+ + Malonyl-[acyl-carrier protein] + Myristoyl-ACP (n-C14:0ACP) -> 3-Oxohexadecanoyl-[acyl-carrier protein] + Acyl carrier protein + CO2  (cytosol)
   Genes: fabB [EcSMS35_2480] or fabF [EcSMS35_2032]

25. 3-oxoacyl-[acyl-carrier-protein] reductase (n-C16:0), EC 2.3.1.86, 2.3.1.-, 2.3.1.85, 1.1.1.100
   3-Oxohexadecanoyl-[acyl-carrier protein] + H+ + NADPH <-> R-3-hydroxypalmitoyl-[acyl-carrier protein] + NADP+  (cytosol)
   Genes: fabG [EcSMS35_2034]

26. 3-hydroxyacyl-[acyl-carrier-protein] dehydratase (n-C16:0), EC 2.3.1.85, 2.3.1.86, 4.2.1.61, 4.2.1.59, 2.3.1.-
   R-3-hydroxypalmitoyl-[acyl-carrier protein] -> H2O + Trans-Hexadec-2-enoyl-[acyl-carrier protein]  (cytosol)
   Genes: fabA [EcSMS35_2166] or fabZ [EcSMS35_0191]

27. Enoyl-[acyl-carrier-protein] reductase (NADH) (n-C16:0), EC 1.3.1.9
   H+ + NADH + Trans-Hexadec-2-enoyl-[acyl-carrier protein] -> NAD+ + Palmitoyl-ACP (n-C16:0ACP)  (cytosol)
   Genes: fabI [EcSMS35_1839]

28. 3-oxoacyl-[acyl-carrier-protein] synthase (n-C18:0), EC 2.3.1.41
   H+ + Malonyl-[acyl-carrier protein] + Palmitoyl-ACP (n-C16:0ACP) -> 3-Oxooctadecanoyl-[acyl-carrier protein] + Acyl carrier protein + CO2  (cytosol)
   Genes: fabF [EcSMS35_2032] or fabB [EcSMS35_2480]

29. 3-oxoacyl-[acyl-carrier-protein] reductase (n-C18:0), EC 1.1.1.100
   3-Oxooctadecanoyl-[acyl-carrier protein] + H+ + NADPH <-> (R)-3-Hydroxyoctadecanoyl-[acyl-carrier protein] + NADP+  (cytosol)
   Genes: fabG [EcSMS35_2034]

30. 3-hydroxyacyl-[acyl-carrier-protein] dehydratase (n-C18:0), EC 4.2.1.61, 4.2.1.-, 2.3.1.-
   (R)-3-Hydroxyoctadecanoyl-[acyl-carrier protein] -> H2O + Trans-octadec-2-enoyl-[acyl-carrier protein]  (cytosol)
   Genes: fabA [EcSMS35_2166] or fabZ [EcSMS35_0191]

31. Enoyl-[acyl-carrier-protein] reductase (NADPH) (n-C18:0), EC 1.3.1.10
   H+ + NADPH + Trans-octadec-2-enoyl-[acyl-carrier protein] -> NADP+ + Octadecanoyl-ACP (n-C18:0ACP)  (cytosol)
   Genes: fabI [EcSMS35_1839]

32. Enoyl-[acyl-carrier-protein] reductase (NADH) (n-C18:0), EC 1.3.1.9
   H+ + NADH + Trans-octadec-2-enoyl-[acyl-carrier protein] -> NAD+ + Octadecanoyl-ACP (n-C18:0ACP)  (cytosol)
   Genes: fabI [EcSMS35_1839]

33. Acyl-[acyl-carrier-protein] synthetase (n-C14:0), EC 6.2.1.20
   Acyl carrier protein + ATP + Tetradecanoate (n-C14:0) -> AMP + Myristoyl-ACP (n-C14:0ACP) + Diphosphate  (cytosol)
   Genes: aas [EcSMS35_2984] and acpP [EcSMS35_2033]

34. Fatty-acyl-ACP hydrolase, EC 3.1.2.14
   H2O + Myristoyl-ACP (n-C14:0ACP) -> Acyl carrier protein + H+ + Tetradecanoate (n-C14:0)  (cytosol)
   Genes: acpH [EcSMS35_0436]

35. Acyl-[acyl-carrier-protein] synthetase  (n-C14:1), EC 6.2.1.20
   Acyl carrier protein + ATP + Tetradecenoate (n-C14:1) -> AMP + Diphosphate + Cis-tetradec-7-enoyl-[acyl-carrier protein] (n-C14:1)  (cytosol)
   Genes: aas [EcSMS35_2984] and acpP [EcSMS35_2033]

36. 3-oxoacyl-[acyl-carrier-protein] synthase (n-C16:1), EC 2.3.1.41
   H+ + Malonyl-[acyl-carrier protein] + Cis-tetradec-7-enoyl-[acyl-carrier protein] (n-C14:1) -> 3-oxo-cis-palm-9-eoyl-[acyl-carrier protein] + Acyl carrier protein + CO2  (cytosol)
   Genes: fabB [EcSMS35_2480]

37. 3-oxoacyl-[acyl-carrier-protein] reductase (n-C16:1), EC 1.1.1.100
   3-oxo-cis-palm-9-eoyl-[acyl-carrier protein] + H+ + NADPH -> (R)-3-hydroxy-cis-palm-9-eoyl-[acyl-carrier protein] + NADP+  (cytosol)
   Genes: fabG [EcSMS35_2034]

38. 3-hydroxyacyl-[acyl-carrier-protein] dehydratase (n-C16:1), EC 4.2.1.61
   (R)-3-hydroxy-cis-palm-9-eoyl-[acyl-carrier protein] -> H2O + Trans-3-cis-9-palmitoleoyl-[acyl-carrier protein]  (cytosol)
   Genes: fabZ [EcSMS35_0191] or fabA [EcSMS35_2166]

39. Enoyl-[acyl-carrier-protein] reductase (NADH) (n-C16:1), EC 1.3.1.9
   H+ + NADH + Trans-3-cis-9-palmitoleoyl-[acyl-carrier protein] -> Cis-hexadec-9-enoyl-[acyl-carrier protein] (n-C16:1) + NAD+  (cytosol)
   Genes: fabI [EcSMS35_1839]

40. 3-oxoacyl-[acyl-carrier-protein] synthase (n-C18:1), EC 2.3.1.179
   H+ + Cis-hexadec-9-enoyl-[acyl-carrier protein] (n-C16:1) + Malonyl-[acyl-carrier protein] -> 3-oxo-cis-vacc-11-enoyl-[acyl-carrier protein] + Acyl carrier protein + CO2  (cytosol)
   Genes: fabF [EcSMS35_2032]

41. 3-oxoacyl-[acyl-carrier-protein] reductase (n-C18:1), EC 1.1.1.100
   3-oxo-cis-vacc-11-enoyl-[acyl-carrier protein] + H+ + NADPH -> (R)-3-hydroxy-cis-vacc-11-enoyl-[acyl-carrier protein] + NADP+  (cytosol)
   Genes: fabG [EcSMS35_2034]

42. 3-hydroxyacyl-[acyl-carrier-protein] dehydratase (n-C18:1), EC 4.2.1.61
   (R)-3-hydroxy-cis-vacc-11-enoyl-[acyl-carrier protein] -> H2O + Trans-3-cis-11-vacceoyl-[acyl-carrier protein]  (cytosol)
   Genes: fabA [EcSMS35_2166] or fabZ [EcSMS35_0191]

43. Enoyl-[acyl-carrier-protein] reductase (NADH) (n-C18:1), EC 1.3.1.9
   H+ + NADH + Trans-3-cis-11-vacceoyl-[acyl-carrier protein] -> NAD+ + Cis-octadec-11-enoyl-[acyl-carrier protein] (n-C18:1)  (cytosol)
   Genes: fabI [EcSMS35_1839]

44. Enoyl-[acyl-carrier-protein] reductase (NADPH) (n-C18:1), EC 1.3.1.10
   H+ + NADPH + Trans-3-cis-11-vacceoyl-[acyl-carrier protein] -> NADP+ + Cis-octadec-11-enoyl-[acyl-carrier protein] (n-C18:1)  (cytosol)
   Genes: fabI [EcSMS35_1839]

45. Acyl-[acyl-carrier-protein] synthetase  (n-C16:0), EC 6.2.1.20
   Acyl carrier protein + ATP + Hexadecanoate (n-C16:0) -> AMP + Palmitoyl-ACP (n-C16:0ACP) + Diphosphate  (cytosol)
   Genes: aas [EcSMS35_2984] and acpP [EcSMS35_2033]

46. Fatty-acyl-ACP hydrolase, EC 3.1.2.14
   H2O + Palmitoyl-ACP (n-C16:0ACP) -> Acyl carrier protein + H+ + Hexadecanoate (n-C16:0)  (cytosol)
   Genes: acpH [EcSMS35_0436]

47. Acyl-[acyl-carrier-protein] synthetase  (n-C16:1)
   Acyl carrier protein + ATP + Hexadecenoate (n-C16:1) -> AMP + Cis-hexadec-9-enoyl-[acyl-carrier protein] (n-C16:1) + Diphosphate  (cytosol)
   Genes: aas [EcSMS35_2984] and acpP [EcSMS35_2033]

48. Fatty-acyl-ACP hydrolase, EC 3.1.2.14
   H2O + Cis-hexadec-9-enoyl-[acyl-carrier protein] (n-C16:1) -> Acyl carrier protein + H+ + Hexadecenoate (n-C16:1)  (cytosol)
   Genes: acpH [EcSMS35_0436]

49. Acyl-[acyl-carrier-protein] synthetase  (n-C18:1)
   Acyl carrier protein + ATP + Octadecenoate (n-C18:1) -> AMP + Cis-octadec-11-enoyl-[acyl-carrier protein] (n-C18:1) + Diphosphate  (cytosol)
   Genes: aas [EcSMS35_2984] and acpP [EcSMS35_2033]

50. Acyl-[acyl-carrier-protein] synthetase  (n-C18:0), EC 6.2.1.20
   Acyl carrier protein + ATP + Octadecanoate (n-C18:0) -> AMP + Octadecanoyl-ACP (n-C18:0ACP) + Diphosphate  (cytosol)
   Genes: aas [EcSMS35_2984] and acpP [EcSMS35_2033]

51. Acyl-[acyl-carrier-protein] synthetase  (n-C12:0), EC 6.2.1.
   Acyl carrier protein + ATP + Dodecanoate (n-C12:0) -> AMP + Dodecanoyl-ACP (n-C12:0ACP) + Diphosphate  (cytosol)
   Genes: aas [EcSMS35_2984] and acpP [EcSMS35_2033]

52. Fatty-acyl-ACP hydrolase, EC 3.1.2.21
   Dodecanoyl-ACP (n-C12:0ACP) + H2O -> Acyl carrier protein + Dodecanoate (n-C12:0) + H+  (cytosol)
   Genes: acpH [EcSMS35_0436]

53. Acyl-[acyl-carrier-protein] synthetase  (n-C10:0), EC 6.2.1.20
   Acyl carrier protein + ATP + Decanoate (n-C10:0) -> AMP + Decanoyl-ACP (n-C10:0ACP) + Diphosphate  (cytosol)
   Genes: aas [EcSMS35_2984] and acpP [EcSMS35_2033]

54. Fatty-acyl-ACP hydrolase, EC 3.1.2.21
   Decanoyl-ACP (n-C10:0ACP) + H2O -> Acyl carrier protein + Decanoate (n-C10:0) + H+  (cytosol)
   Genes: acpH [EcSMS35_0436]

55. Acyl-[acyl-carrier-protein] synthetase  (n-C8:0), EC 6.2.1.
   Acyl carrier protein + ATP + Octanoate (n-C8:0) -> AMP + Octanoyl-ACP (n-C8:0ACP) + Diphosphate  (cytosol)
   Genes: aas [EcSMS35_2984] and acpP [EcSMS35_2033]

56. Fatty-acyl-ACP hydrolase, EC 3.1.2.21
   H2O + Octanoyl-ACP (n-C8:0ACP) -> Acyl carrier protein + H+ + Octanoate (n-C8:0)  (cytosol)
   Genes: acpH [EcSMS35_0436]

57. Enoyl-[acyl-carrier-protein] reductase (NADPH) (n-C16:1), EC 1.3.1.10
   H+ + NADPH + Trans-3-cis-9-palmitoleoyl-[acyl-carrier protein] -> Cis-hexadec-9-enoyl-[acyl-carrier protein] (n-C16:1) + NADP+  (cytosol)
   Genes: fabI [EcSMS35_1839]

58. Fatty-acyl-ACP hydrolase, EC 3.1.2.14
   H2O + Cis-tetradec-7-enoyl-[acyl-carrier protein] (n-C14:1) -> Acyl carrier protein + H+ + Tetradecenoate (n-C14:1)  (cytosol)
   Genes: acpH [EcSMS35_0436]

59. Enoyl-[acyl-carrier-protein] reductase (NADPH) (n-C16:0), EC 1.3.1.10
   H+ + NADPH + Trans-Hexadec-2-enoyl-[acyl-carrier protein] -> NADP+ + Palmitoyl-ACP (n-C16:0ACP)  (cytosol)
   Genes: fabI [EcSMS35_1839]

60. Enoyl-[acyl-carrier-protein] reductase (NADPH) (n-C14:0), EC 2.3.1.86
   H+ + NADPH + Trans-Tetradec-2-enoyl-[acyl-carrier protein] -> Myristoyl-ACP (n-C14:0ACP) + NADP+  (cytosol)
   Genes: fabI [EcSMS35_1839]

61. Enoyl-[acyl-carrier-protein] reductase (NADPH) (n-C12:0), EC 2.3.1.86
   H+ + NADPH + Trans-Dodec-2-enoyl-[acyl-carrier protein] -> Dodecanoyl-ACP (n-C12:0ACP) + NADP+  (cytosol)
   Genes: fabI [EcSMS35_1839]

62. Enoyl-[acyl-carrier-protein] reductase (NADPH) (n-C10:0), EC 2.3.1.86
   H+ + NADPH + Trans-Dec-2-enoyl-[acyl-carrier protein] -> Decanoyl-ACP (n-C10:0ACP) + NADP+  (cytosol)
   Genes: fabI [EcSMS35_1839]

63. Trans-2-decenoyl-ACP isomerase
   Trans-Dec-2-enoyl-[acyl-carrier protein] <-> Cis-dec-3-enoyl-[acyl-carrier protein] (n-C10:1)  (cytosol)
   Genes: fabA [EcSMS35_2166]

64. 3-oxoacyl-[acyl-carrier-protein] synthase (n-C12:1), EC 2.3.1.41
   Cis-dec-3-enoyl-[acyl-carrier protein] (n-C10:1) + H+ + Malonyl-[acyl-carrier protein] -> 3-oxo-cis-dodec-5-enoyl-[acyl-carrier protein] + Acyl carrier protein + CO2  (cytosol)
   Genes: fabB [EcSMS35_2480]

65. 3-oxoacyl-[acyl-carrier-protein] reductase (n-C12:1), EC 1.1.1.100
   3-oxo-cis-dodec-5-enoyl-[acyl-carrier protein] + H+ + NADPH -> (R)-3-hydroxy-cis-dodec-5-enoyl-[acyl-carrier protein] + NADP+  (cytosol)
   Genes: fabG [EcSMS35_2034]

66. 3-hydroxyacyl-[acyl-carrier-protein] dehydratase (n-C12:1), EC 4.2.1.61
   (R)-3-hydroxy-cis-dodec-5-enoyl-[acyl-carrier protein] -> H2O + Trans-3-cis-5-dodecenoyl-[acyl-carrier protein]  (cytosol)
   Genes: fabZ [EcSMS35_0191] or fabA [EcSMS35_2166]

67. Enoyl-[acyl-carrier-protein] reductase (NADH) (n-C12:1), EC 1.3.1.9
   H+ + NADH + Trans-3-cis-5-dodecenoyl-[acyl-carrier protein] -> Cis-dodec-5-enoyl-[acyl-carrier protein] (n-C12:1) + NAD+  (cytosol)
   Genes: fabI [EcSMS35_1839]

68. 3-oxoacyl-[acyl-carrier-protein] synthase (n-C14:1), EC 2.3.1.41
   Cis-dodec-5-enoyl-[acyl-carrier protein] (n-C12:1) + H+ + Malonyl-[acyl-carrier protein] -> 3-oxo-cis-myristol-7-eoyl-[acyl-carrier protein] + Acyl carrier protein + CO2  (cytosol)
   Genes: fabB [EcSMS35_2480]

69. 3-oxoacyl-[acyl-carrier-protein] reductase (n-C14:1), EC 1.1.1.100
   3-oxo-cis-myristol-7-eoyl-[acyl-carrier protein] + H+ + NADPH -> (R)-3-hydroxy-cis-myristol-7-eoyl-[acyl-carrier protein] + NADP+  (cytosol)
   Genes: fabG [EcSMS35_2034]

70. 3-hydroxyacyl-[acyl-carrier-protein] dehydratase (n-C14:1), EC 4.2.1.61
   (R)-3-hydroxy-cis-myristol-7-eoyl-[acyl-carrier protein] -> H2O + Trans-3-cis-7-myristoleoyl-[acyl-carrier protein]  (cytosol)
   Genes: fabA [EcSMS35_2166] or fabZ [EcSMS35_0191]

71. Enoyl-[acyl-carrier-protein] reductase (NADH) (n-C14:1), EC 1.3.1.9
   H+ + NADH + Trans-3-cis-7-myristoleoyl-[acyl-carrier protein] -> NAD+ + Cis-tetradec-7-enoyl-[acyl-carrier protein] (n-C14:1)  (cytosol)
   Genes: fabI [EcSMS35_1839]

72. Enoyl-[acyl-carrier-protein] reductase (NADPH) (n-C14:1), EC 1.3.1.10
   H+ + NADPH + Trans-3-cis-7-myristoleoyl-[acyl-carrier protein] -> NADP+ + Cis-tetradec-7-enoyl-[acyl-carrier protein] (n-C14:1)  (cytosol)
   Genes: fabI [EcSMS35_1839]

73. Enoyl-[acyl-carrier-protein] reductase (NADPH) (n-C12:1), EC 1.3.1.10
   H+ + NADPH + Trans-3-cis-5-dodecenoyl-[acyl-carrier protein] -> Cis-dodec-5-enoyl-[acyl-carrier protein] (n-C12:1) + NADP+  (cytosol)
   Genes: fabI [EcSMS35_1839]

74. Enoyl-[acyl-carrier-protein] reductase (NADPH) (n-C8:0), EC 2.3.1.86
   H+ + NADPH + Trans-Oct-2-enoyl-[acyl-carrier protein] -> NADP+ + Octanoyl-ACP (n-C8:0ACP)  (cytosol)
   Genes: fabI [EcSMS35_1839]

75. Enoyl-[acyl-carrier-protein] reductase (NADPH) (n-C6:0), EC 2.3.1.86
   H+ + NADPH + Trans-Hex-2-enoyl-[acyl-carrier protein] -> Hexanoyl-ACP (n-C6:0ACP) + NADP+  (cytosol)
   Genes: fabI [EcSMS35_1839]

76. Enoyl-[acyl-carrier-protein] reductase (NADPH) (n-C4:0), EC 2.3.1.86
   But-2-enoyl-[acyl-carrier protein] + H+ + NADPH -> Butyryl-ACP (n-C4:0ACP) + NADP+  (cytosol)
   Genes: fabI [EcSMS35_1839]

77. D-alanine-D-alanine ligase (reversible), EC 6.3.2.4
   2 D-Alanine + ATP <-> ADP + D-Alanyl-D-alanine + H+ + Phosphate  (cytosol)
   Genes: ddlA [EcSMS35_0410] or ddlB [EcSMS35_0097]

78. UDP-N-acetylmuramoyl-L-alanyl-D-glutamyl-meso-2,6-diaminopimeloyl-D-alanyl-D-alanine synthetase, EC 6.3.2.10
   D-Alanyl-D-alanine + ATP + UDP-N-acetylmuramoyl-L-alanyl-D-gamma-glutamyl-meso-2,6-diaminopimelate -> ADP + H+ + Phosphate + UDP-N-acetylmuramoyl-L-alanyl-D-glutamyl-meso-2,6-diaminopimeloyl-D-alanyl-D-alanine  (cytosol)
   Genes: murF [EcSMS35_0091]

79. Phospho-N-acetylmuramoyl-pentapeptide-transferase (meso-2,6-diaminopimelate), EC 2.7.8.13
   Undecaprenyl phosphate + UDP-N-acetylmuramoyl-L-alanyl-D-glutamyl-meso-2,6-diaminopimeloyl-D-alanyl-D-alanine -> Undecaprenyl-diphospho-N-acetylmuramoyl-L-alanyl-D-glutamyl-meso-2,6-diaminopimeloyl-D-alanyl-D-alanine + UMP  (cytosol)
   Genes: mraY [EcSMS35_0092]

80. UDP-N-acetylglucosamine-N-acetylmuramyl-(pentapeptide)pyrophosphoryl-undecaprenol N-acetylglucosamine transferase, EC 2.4.1.227
   UDP-N-acetyl-D-glucosamine + Undecaprenyl-diphospho-N-acetylmuramoyl-L-alanyl-D-glutamyl-meso-2,6-diaminopimeloyl-D-alanyl-D-alanine -> H+ + Undecaprenyl-diphospho-N-acetylmuramoyl-(N-acetylglucosamine)-L-ala-D-glu-meso-2,6-diaminopimeloyl-D-ala-D-ala + UDP  (cytosol)
   Genes: murG [EcSMS35_0095]

81. Fatty-acid-CoA ligase (decanoate transport via vectoral Co-A coupling)
   ATP [cytosol] + CoA [cytosol] + Decanoate (n-C10:0) [periplasm] + H+ [periplasm] -> AMP [cytosol] + Decanoyl-CoA (n-C10:0CoA) [cytosol] + H+ [cytosol] + Diphosphate [cytosol]
   Genes: fadD [EcSMS35_1383] or fadK [EcSMS35_1494]

82. Fatty-acid-CoA thioesterase (decanoate), EC 3.1.2.2
   Decanoyl-CoA (n-C10:0CoA) + H2O -> CoA + Decanoate (n-C10:0) + H+  (cytosol)
   Genes: tesB [EcSMS35_0496]

83. Fatty-acid-CoA ligase (dodecanoate transport via vectoral Co-A coupling)
   ATP [cytosol] + CoA [cytosol] + Dodecanoate (n-C12:0) [periplasm] + H+ [periplasm] -> AMP [cytosol] + Dodecanoyl-CoA (n-C12:0CoA) [cytosol] + H+ [cytosol] + Diphosphate [cytosol]
   Genes: fadK [EcSMS35_1494] or fadD [EcSMS35_1383]

84. Fatty-acid-CoA thioesterase (dodecanoate), EC 3.1.2.2
   Dodecanoyl-CoA (n-C12:0CoA) + H2O -> CoA + Dodecanoate (n-C12:0) + H+  (cytosol)
   Genes: tesB [EcSMS35_0496]

85. Fatty-acid-CoA ligase (tetradecanoate transport via vectoral Co-A coupling)
   ATP [cytosol] + CoA [cytosol] + H+ [periplasm] + Tetradecanoate (n-C14:0) [periplasm] -> AMP [cytosol] + H+ [cytosol] + Diphosphate [cytosol] + Tetradecanoyl-CoA (n-C14:0CoA) [cytosol]
   Genes: fadK [EcSMS35_1494] or fadD [EcSMS35_1383]

86. Fatty-acid-CoA thioesterase (tetradecanoate), EC 3.1.2.2
   H2O + Tetradecanoyl-CoA (n-C14:0CoA) -> CoA + H+ + Tetradecanoate (n-C14:0)  (cytosol)
   Genes: tesB [EcSMS35_0496]

87. Fatty-acid-CoA ligase (tetradecenoate transport via vectoral Co-A coupling)
   ATP [cytosol] + CoA [cytosol] + H+ [periplasm] + Tetradecenoate (n-C14:1) [periplasm] -> AMP [cytosol] + H+ [cytosol] + Diphosphate [cytosol] + Tetradecenoyl-CoA (n-C14:1CoA) [cytosol]
   Genes: fadK [EcSMS35_1494] or fadD [EcSMS35_1383]

88. Fatty-acid-CoA thioesterase (tetradecenoate)
   H2O + Tetradecenoyl-CoA (n-C14:1CoA) -> CoA + H+ + Tetradecenoate (n-C14:1)  (cytosol)
   Genes: tesB [EcSMS35_0496]

89. Ethanolamine ammonia-lyase, EC 4.3.1.7
   Ethanolamine -> Acetaldehyde + Ammonium  (cytosol)
   Genes: eutC [EcSMS35_2595] and eutB [EcSMS35_2596]

90. Fatty-acid-CoA ligase (hexadecanoate transport via vectoral Co-A coupling)
   ATP [cytosol] + CoA [cytosol] + H+ [periplasm] + Hexadecanoate (n-C16:0) [periplasm] -> AMP [cytosol] + H+ [cytosol] + Palmitoyl-CoA (n-C16:0CoA) [cytosol] + Diphosphate [cytosol]
   Genes: fadK [EcSMS35_1494] or fadD [EcSMS35_1383]

91. Fatty-acid-CoA thioesterase (hexadecanoate), EC 3.1.2.22, 3.1.2.2
   H2O + Palmitoyl-CoA (n-C16:0CoA) -> CoA + H+ + Hexadecanoate (n-C16:0)  (cytosol)
   Genes: tesB [EcSMS35_0496]

92. Fatty-acid-CoA ligase (hexadecenoate transport via vectoral Co-A coupling)
   ATP [cytosol] + CoA [cytosol] + H+ [periplasm] + Hexadecenoate (n-C16:1) [periplasm] -> AMP [cytosol] + H+ [cytosol] + Hexadecenoyl-CoA (n-C16:1CoA) [cytosol] + Diphosphate [cytosol]
   Genes: fadD [EcSMS35_1383] or fadK [EcSMS35_1494]

93. Fatty-acid-CoA thioesterase (hexadecenoate)
   H2O + Hexadecenoyl-CoA (n-C16:1CoA) -> CoA + H+ + Hexadecenoate (n-C16:1)  (cytosol)
   Genes: tesB [EcSMS35_0496]

94. Fatty-acid-CoA ligase (octadecanoate transport via vectoral Co-A coupling)
   ATP [cytosol] + CoA [cytosol] + H+ [periplasm] + Octadecanoate (n-C18:0) [periplasm] -> AMP [cytosol] + H+ [cytosol] + Diphosphate [cytosol] + Stearoyl-CoA (n-C18:0CoA) [cytosol]
   Genes: fadK [EcSMS35_1494] or fadD [EcSMS35_1383]

95. Fatty-acid-CoA thioesterase (octadecanoate), EC 3.1.2.2
   H2O + Stearoyl-CoA (n-C18:0CoA) -> CoA + H+ + Octadecanoate (n-C18:0)  (cytosol)
   Genes: tesB [EcSMS35_0496]

96. Fatty-acid-CoA ligase (octadecenoate transport via vectoral Co-A coupling)
   ATP [cytosol] + CoA [cytosol] + H+ [periplasm] + Octadecenoate (n-C18:1) [periplasm] -> AMP [cytosol] + H+ [cytosol] + Octadecenoyl-CoA (n-C18:1CoA) [cytosol] + Diphosphate [cytosol]
   Genes: fadD [EcSMS35_1383] or fadK [EcSMS35_1494]

97. Fatty-acid-CoA thioesterase (octadecenoate)
   H2O + Octadecenoyl-CoA (n-C18:1CoA) -> CoA + H+ + Octadecenoate (n-C18:1)  (cytosol)
   Genes: tesB [EcSMS35_0496]

98. Fatty-acid-CoA ligase (hexanoate transport via vectoral Co-A coupling)
   ATP [cytosol] + CoA [cytosol] + H+ [periplasm] + Hexanoate (n-C6:0) [periplasm] -> AMP [cytosol] + H+ [cytosol] + Hexanoyl-CoA (n-C6:0CoA) [cytosol] + Diphosphate [cytosol]
   Genes: fadD [EcSMS35_1383] or fadK [EcSMS35_1494]

99. Fatty-acid-CoA thioesterase (hexanoate)
   H2O + Hexanoyl-CoA (n-C6:0CoA) -> CoA + H+ + Hexanoate (n-C6:0)  (cytosol)
   Genes: tesB [EcSMS35_0496]

100. Fatty-acid-CoA ligase (octanoate transport via vectoral Co-A coupling)
   ATP [cytosol] + CoA [cytosol] + H+ [periplasm] + Octanoate (n-C8:0) [periplasm] -> AMP [cytosol] + H+ [cytosol] + Octanoyl-CoA (n-C8:0CoA) [cytosol] + Diphosphate [cytosol]
   Genes: fadD [EcSMS35_1383] or fadK [EcSMS35_1494]

101. Fatty-acid-CoA thioesterase (octanoate)
   H2O + Octanoyl-CoA (n-C8:0CoA) -> CoA + H+ + Octanoate (n-C8:0)  (cytosol)
   Genes: tesB [EcSMS35_0496]

102. Glucosamine-1-phosphate N-acetyltransferase, EC 2.3.1.4, 2.3.1.157
   Acetyl-CoA + D-Glucosamine 1-phosphate -> N-Acetyl-D-glucosamine 1-phosphate + CoA + H+  (cytosol)
   Genes: glmU [EcSMS35_4098]

103. UDP-N-acetylglucosamine diphosphorylase, EC 2.7.7.23
   N-Acetyl-D-glucosamine 1-phosphate + H+ + UTP -> Diphosphate + UDP-N-acetyl-D-glucosamine  (cytosol)
   Genes: glmU [EcSMS35_4098]

104. UDP-N-acetylglucosamine:undecaprenylphosphate N-acetylglucosamine -1-phosphate transferase
   UDP-N-acetyl-D-glucosamine + Undecaprenyl phosphate -> UMP + Undecaprenyl diphospho N-acetyl-glucosamine  (cytosol)
   Genes: wecA [EcSMS35_4148]

105. UDP-N-acetyl-D-mannosaminuronic acid transferase, EC 2.4.1.180
   UDP-N-acetyl-D-mannosaminouronate + Undecaprenyl diphospho N-acetyl-glucosamine -> H+ + UDP + Undecaprenyl-diphospho-N-acetylglucosamine-N-acetylmannosaminuronate  (cytosol)
   Genes: EcSMS35_4159

106. DTDP-N-4-acetamido-4,6-dideoxy-D-galactose transferase, EC 2.4.1.325
   DTDP-4-acetamido-4,6-dideoxy-D-galactose + Undecaprenyl-diphospho-N-acetylglucosamine-N-acetylmannosaminuronate -> DTDP + H+ + Undecaprenyl-diphospho N-acetylglucosamine-N-acetylmannosaminuronate-N-acetamido-4,6-dideoxy-D-galactose  (cytosol)
   Genes: wecF [EcSMS35_4157]

107. UDP-N-acetylglucosamine 2-epimerase, EC 5.1.3.14
   UDP-N-acetyl-D-glucosamine <-> UDP-N-acetyl-D-mannosamine  (cytosol)
   Genes: EcSMS35_4150

108. UDP-N-acetyl-D-mannosamine oxidoreductase, EC 1.1.1.336
   H2O + 2 NAD+ + UDP-N-acetyl-D-mannosamine -> 3 H+ + 2 NADH + UDP-N-acetyl-D-mannosaminouronate  (cytosol)
   Genes: wecC [EcSMS35_4151]

109. UDP-N-acetylglucosamine 1-carboxyvinyltransferase, EC 2.5.1.7
   Phosphoenolpyruvate + UDP-N-acetyl-D-glucosamine -> Phosphate + UDP-N-acetyl-3-O-(1-carboxyvinyl)-D-glucosamine  (cytosol)
   Genes: murA [EcSMS35_3485]

110. UDP-N-acetylenolpyruvoylglucosamine reductase, EC 1.3.1.98
   H+ + NADPH + UDP-N-acetyl-3-O-(1-carboxyvinyl)-D-glucosamine -> NADP+ + UDP-N-acetylmuramate  (cytosol)
   Genes: murB [EcSMS35_4420]

111. UDP-N-acetylmuramoyl-L-alanine synthetase, EC 6.3.2.8
   L-Alanine + ATP + UDP-N-acetylmuramate -> ADP + H+ + Phosphate + UDP-N-acetylmuramoyl-L-alanine  (cytosol)
   Genes: murC [EcSMS35_0096]

112. UDP-N-acetylmuramoyl-L-alanyl-D-glutamate synthetase, EC 6.3.2.9
   ATP + D-Glutamate + UDP-N-acetylmuramoyl-L-alanine -> ADP + H+ + Phosphate + UDP-N-acetylmuramoyl-L-alanyl-D-glutamate  (cytosol)
   Genes: murD [EcSMS35_0093]

113. UDP-N-acetylmuramoyl-L-alanyl-D-glutamyl-meso-2,6-diaminopimelate synthetase, EC 6.3.2.13
   Meso-2,6-Diaminoheptanedioate + ATP + UDP-N-acetylmuramoyl-L-alanyl-D-glutamate -> ADP + H+ + Phosphate + UDP-N-acetylmuramoyl-L-alanyl-D-gamma-glutamyl-meso-2,6-diaminopimelate  (cytosol)
   Genes: murE [EcSMS35_0090]

114. Glucose-1-phosphate thymidylyltransferase, EC 2.7.7.24
   DTTP + D-Glucose 1-phosphate + H+ -> DTDPglucose + Diphosphate  (cytosol)
   Genes: rfbA [EcSMS35_4153]

115. DTDPglucose 4,6-dehydratase, EC 4.2.1.46
   DTDPglucose -> DTDP-4-dehydro-6-deoxy-D-glucose + H2O  (cytosol)
   Genes: rfbB2 [EcSMS35_4152]

116. DTDP-4-amino-4,6-dideoxy-D-glucose transaminase, EC 2.6.1.59
   DTDP-4-dehydro-6-deoxy-D-glucose + L-Glutamate -> 2-Oxoglutarate + DTDP-4-amino-4,6-dideoxy-D-galactose  (cytosol)
   Genes: wecE [EcSMS35_4155]

117. DTDP-4-amino-4,6-dideoxy-D-glucose acetyltransferase, EC 2.3.1.210
   Acetyl-CoA + DTDP-4-amino-4,6-dideoxy-D-galactose -> CoA + DTDP-4-acetamido-4,6-dideoxy-D-galactose + H+  (cytosol)
   Genes: wecD [EcSMS35_4154]

118. UTP-glucose-1-phosphate uridylyltransferase (irreversible), EC 2.7.7.9, 2.7.7.64
   D-Glucose 1-phosphate + H+ + UTP -> Diphosphate + UDPglucose  (cytosol)
   Genes: galU [EcSMS35_1905]

119. UDPglucose 6-dehydrogenase, EC 1.1.1.22
   H2O + 2 NAD+ + UDPglucose -> 3 H+ + 2 NADH + UDP-D-glucuronate  (cytosol)
   Genes: ugd [EcSMS35_1032]

120. Glutamine-fructose-6-phosphate transaminase, EC 2.6.1.16
   D-Fructose 6-phosphate + L-Glutamine -> D-Glucosamine 6-phosphate + L-Glutamate  (cytosol)
   Genes: glmS [EcSMS35_4097]

121. Phosphoglucosamine mutase, EC 5.4.2.10
   D-Glucosamine 1-phosphate <-> D-Glucosamine 6-phosphate  (cytosol)
   Genes: glmM [EcSMS35_3472]

122. Glutamate racemase, EC 5.1.1.3
   D-Glutamate <-> L-Glutamate  (cytosol)
   Genes: murI [EcSMS35_4414]

123. Myo-inositol 1-phosphatase, EC 3.1.3.25
   H2O + 1D-myo-Inositol 1-phosphate -> Myo-Inositol + Phosphate  (cytosol)
   Genes: suhB [EcSMS35_2686]

124. Undecaprenyl-diphosphatase
   H2O + Undecaprenyl diphosphate -> H+ + Phosphate + Undecaprenyl phosphate  (cytosol)
   Genes: EcSMS35_0868 or pgpB [EcSMS35_1851] or bacA [EcSMS35_3350]

125. Undecaprenyl phosphate 4-amino-4-deoxy L-arabinose synthase
   Undecaprenyl phosphate + Uridine 5''-diphospho-{beta}-4-deoxy-4-amino-L-arabinose -> Undecaprenyl phosphate-4-amino-4-deoxy-L-arabinose + UDP  (cytosol)
   Genes: arnC [EcSMS35_2408]

126. Undecaprenyl-diphosphatase (periplasm)
   H2O + Undecaprenyl diphosphate -> H+ + Phosphate + Undecaprenyl phosphate  (periplasm)
   Genes: pgpB [EcSMS35_1851] or bacA [EcSMS35_3350] or EcSMS35_0868

127. UDPgalactopyranose mutase, EC 5.4.99.9
   UDPgalactose -> UDP-D-galacto-1,4-furanose  (cytosol)
   Genes: glf [EcSMS35_2265]

128. GDP-4-dehydro-6-deoxy-D-mannose epimerase, EC 5
   GDP-4-dehydro-6-deoxy-D-mannose -> GDP-4-oxo-L-fucose  (cytosol)
   Genes: fcl [EcSMS35_1010]

129. GDP-4-oxo-L-fucose reductase, EC 1.1.1.271
   GDP-4-oxo-L-fucose + H+ + NADPH -> GDP-L-fucose + NADP+  (cytosol)
   Genes: fcl [EcSMS35_1010]

130. GDP-mannose mannosyl hydrolase
   GDP-D-mannose + H2O -> GDP + H+ + D-Mannose  (cytosol)
   Genes: nudD [EcSMS35_1011]

131. GDP-mannose phyrophosphatase, EC 3.6.1.-, 3.6.1.21
   GDP-D-mannose + H2O -> GMP + 2 H+ + D-Mannose 1-phosphate  (cytosol)
   Genes: EcSMS35_2613

132. Mannose-1-phosphate guanylyltransferase (GDP), EC 2.7.7.22
   GDP + H+ + D-Mannose 1-phosphate -> GDP-D-mannose + Phosphate  (cytosol)
   Genes: cpsB [EcSMS35_1013]

133. GDP-D-mannose dehydratase, EC 4.2.1.47
   GDP-D-mannose -> GDP-4-dehydro-6-deoxy-D-mannose + H2O  (cytosol)
   Genes: gmd [EcSMS35_1009]